Complex: Trace amine-associated receptor 1
Species: Homo sapiens
Database: CORUM
Description: 3-iodothyronamine (3-T1AM) is a decarboxylated and deiodinated derivative of the classical thyroid hormone levothyroxine. Application of 3-T1AM in rodents, for example, results in a decreased body temperature, mediates a switch between lipid and glucose metabolism for energy consumption, and shows dose-dependent effects on feeding behavior and body weight. In vitro, the receptor target of 3-T1AM is assigned to the trace amine-associated receptor 1 (TAAR1). 3-T1AM activates TAAR1 via the Gs/adenylyl cyclase system (PMID: 25878061). TAAR1 couples to Gs, and when assessed by using cAMP accumulation, is activated by trace amines such as beta-phenylethylamine (beta-PEA) and tyramine, metabolites of catecholamines and iodothyronamines, as well as several compounds known to affect monoaminergic transmission. Intriguingly, d- and l-amphetamine, methamphetamine, 3,4-methylenedioxymethamphetamine (MDMA), and other closely related compounds are also able to activate TAAR1 receptors in vitro as evidenced by cAMP stimulation in human embryonic kidney cells (PMID: 19389919).
Synonyms: TAAR1 homodimer
Functions: trace-amine receptor activity; G protein-coupled receptor signaling pathway; glucose homeostasis
Drugs: Tyramine is a TAAR1 agonist (PMID: 19389919). The synthetic amines methamphetamine (METH), amphetamine (AMPH), and their metabolite para-hydroxyamphetamine (POHA) are chemically and structurally related to the catecholamine neurotransmitters and a small group of endogenous biogenic amines collectively referred to as the trace amines (TAs). POHA is a TAAR1 agonist (PMID: 17218486).
Cell line: HEK293 cells
Purification: enzyme linked immunosorbent assay
Reference: PMID 25878061

Subunits (1):
- TAAR1 (trace amine associated receptor 1): Trace amine-associated receptor 1; 2 copies
